# HNF1B (HNF1 homeobox B)

Organism: Homo sapiens
Source: TRRUST v2
Content: regulatory links found by sentence-based text mining and checked by hand

Activated targets (1):
- UMOD (uromodulin): PMID 18846391

Targets, direction not stated (1):
- FXYD2 (FXYD domain containing ion transport regulator 2): PMID 24204001
